MNXR191261: glycodeoxycholate amidohydrolase

Reaction: glycodeoxycholate (MNXM1108524) + H2O (WATER) = glycine (MNXM29) + deoxycholate (MNXM738432)
Mass and charge balanced.
Compounds:
- glycodeoxycholate (MNXM1108524; chebi:82982), C26H42NO5, charge -1, SMILES C[C@H](CCC(=O)NCC(=O)[O-])[C@H]1CC[C@H]2[C@@H]3CC[C@@H]4C[C@H](O)CC[C@]4(C)[C@H]3C[C@H](O)[C@]12C
- H2O (WATER; mnx:WATER), H2O, charge 0, SMILES [H]O[H]
- glycine (MNXM29; chebi:57305), C2H5NO2, charge 0, SMILES [NH3+]CC(=O)[O-]
- deoxycholate (MNXM738432; chebi:23614), C24H39O4, charge -1, SMILES C[C@H](CCC(=O)[O-])[C@H]1CC[C@H]2[C@@H]3CC[C@@H]4C[C@H](O)CC[C@]4(C)[C@H]3C[C@H](O)[C@]12C
EC numbers: 3.5.1.24 (choloylglycine hydrolase)

The same reaction in each source database:
- KEGG R04486 (glycodeoxycholate amidohydrolase): Glycodeoxycholate + H2O <=> Deoxycholic acid + Glycine
- Rhea 47552: glycodeoxycholate + H2O = deoxycholate + glycine
- ModelSEED rxn03094 (Glycodeoxycholate amidohydrolase; R04486): H2O + Glycodeoxycholate = Glycine + Deoxycholate
- VMH GDCABSHe: Water + Glycodeoxycholic Acid => h + deoxycholic acid + Glycine
- VMH GDCABSHepp: Water + Glycodeoxycholic Acid => h + deoxycholic acid + Glycine
- VMH HMR_1834: h + Glycine + deoxycholic acid => Water + Glycodeoxycholic Acid
